ribonuclease 1 (EC 4.6.1.18): catalytic mechanism

Ribonuclease-A (RNase-A) from Bos taurus catalyses the depolymerisation of RNA. It does this by breaking down the 3'-5' phosphodiester linkages of single stranded RNA. It is specific for pyrimidine bases at the 3' position of the phosphodiester bond that is cleaved, and a purine at the 5' end. RNase-A also shows a preference for polynucleotide substrates over oligonucleotides.
Reference protein: Ribonuclease pancreatic, RNASE1 (P61823) of Bos taurus (Bovine)
Reaction: messenger RNA (CHEBI:33699) + water (CHEBI:15377) => 3'-end ribonucleotide(1-) residue (CHEBI:74896) + 5'-end ribonucleotide(1-) residue (CHEBI:137923)

Catalytic residues:
- Lys67 (Lys41 in PDB 1ruv chain A, CATH 3.10.130.10): electrostatic stabiliser, hydrogen bond donor
- His38 (His12 in PDB 1ruv chain A, CATH 3.10.130.10): hydrogen bond acceptor, hydrogen bond donor, proton acceptor, proton donor
- His145 (His119 in PDB 1ruv chain A, CATH 3.10.130.10): hydrogen bond acceptor, hydrogen bond donor, proton acceptor, proton donor
- Asp147 (Asp121 in PDB 1ruv chain A, CATH 3.10.130.10): electrostatic stabiliser, hydrogen bond acceptor
- Phe146 (Phe120 in PDB 1ruv chain A, CATH 3.10.130.10), main-N: electrostatic stabiliser, hydrogen bond donor

Mechanism proposal 1 (rating 3 of 3): The reaction occurs in two distinct phases: Transphosphorylation. His 12 acts as a general base by abstracting a proton from the 2' O atom, activating it for nucleophilic attack. The activated 2' O nucleophilically attacks the phosphorus atom, causing the P-5'O atom to break, forming a 2',3'-cyclic phosphodiester. The transition state is stabilised by the positively charged Lys 41. The leaving group R-5'O is protonated by the general acid His 119. Hydrolysis. His 119 acts as a general base, abstracting a proton from a water molecule, activating it for nucleophilic attack. The hydroxide nucleophilically attacks the phosphorus atom, breaking the P-2'O bond. The transition state is stabilised by the positively charged Lys 41. The 2'O atom is protonated by the general acid His12.
Step 1. His12 deprotonates the alcohol of the 5' RNA ribose, which initiates an intramolecular nucleophilic substitution on the phosphate bond of the RNA molecule. The leaving alcohol group is reprotonated from His119.
Step 2. His119 deprotonates water which attacks the cyclic phosphate intermediate in a nucleophilic substitution. The leaving alcohol group is reprotonated from His12.
Chemical components: cyclisation, intermediate terminated, overall product formed, bimolecular nucleophilic substitution, hydrolysis, native state of enzyme regenerated, decyclisation, overall reactant used, intermediate formation, proton transfer, intramolecular nucleophilic substitution
References: Bovine pancreatic ribonuclease A as a model of an enzyme with multiple substrate binding sites (PMID:7492594); Tautomeric stabilities of 4-fluorohistidine shed new light on mechanistic experiments with labeled ribonuclease A. (PMID:28603294); Integration of kinetic isotope effect analyses to elucidate ribonuclease mechanism. (PMID:25936517); Experimental and computational analysis of the transition state for ribonuclease A-catalyzed RNA 2'-O-transphosphorylation. (PMID:23878223)
